# C1y-C1z:*-C1a:C1x+C5x+N1a-C1x+C5x+N1a
KEGG reaction class RC01654 (atom-type changes at the reaction centre, the different atoms and the matched atoms)

Substrate-product pairs
  dTDP-3-amino-2,3,6-trideoxy-4-keto-D-glucose / dTDP-3-amino-2,3,6-trideoxy-C-methyl-D-erythro-hexopyranos-4-ulose

Reactions
  dTDP-3-amino-2,3,6-trideoxy-4-keto-D-glucose + S-Adenosyl-L-methionine <=> dTDP-3-amino-2,3,6-trideoxy-C-methyl-D-erythro-hexopyranos-4-ulose + S-Adenosyl-L-homocysteine (R06627)

Pathways
  Biosynthesis of vancomycin group antibiotics (rn01055)
  Metabolic pathways (rn01100)
  Biosynthesis of secondary metabolites (rn01110)
  Biosynthesis of nucleotide sugars (rn01250)

Orthologs
  methylation protein EvaC (K16437)
